Reaction: H2O + Maltitol <-> alpha-D-Glucose + D-Sorbitol (SABIO-RK)

Erwinia rhapontici: alpha-glucosidase (EC 3.2.1.20), palH (Q9AI65). Source: Evolution and biochemistry of family 4 glycosidases: implications for assigning enzyme function in sequence annotations (PMID 19625389).
  Maltitol + H2O => alpha-D-Glucose + D-Sorbitol; cofactor Mn2+, NAD+, 1,4-Dithiothreitol; rate law Michaelis-Menten; recombinant; pH 7.5, 25 °C; concentration(Maltitol) 0 to 0.02 M, concentration(1,4-Dithiothreitol) 0.005 M, concentration(Mn2+) 0.001 M, concentration(unknown compound) 0.046 mg/ml, concentration(NAD+) 0.001 M, kcat 0.2 s^-1, Vmax 4e-06 ± 1.667e-07 mol s^-1 g^-1, Km(Maltitol) 0.00731 ± 0.00058 M